Category: Autoimmune Diseases of the Nervous System
Organism: Homo sapiens
Source: DisGeNet, disease

Members (2):
- EOMES, MCAM